# Dlat, dihydrolipoamide S-acetyltransferase (E2 component of pyruvate dehydrogenase complex) (Mus musculus)

Lipid-related gene in the LIPID MAPS Proteome Database (LMP006568). Gene ID 235339. UniProt Q8BMF4.

Synonyms: 6332404G05Rik; DLTA; PDC-E2
Alternate names: dihydrolipoyllysine-residue acetyltransferase component of pyruvate dehydrogenase complex, mitochondrial; PDCE2; pyruvate dehydrogenase complex component E2; dihydrolipoamide acetyltransferase component of pyruvate dehydrogenase complex
Map Location: 9 A5.3 9
EC Number: 2.3.1.12
Catalytic Activity: Acetyl-CoA + enzyme N(6)-(dihydrolipoyl)lysine = CoA + enzyme N(6)-(S-acetyldihydrolipoyl)lysine.
Cofactor: Name=(R)-lipoate; Xref=ChEBI:CHEBI:83088; Evidence={ECO:0000250}; Note=Binds 1 lipoyl cofactor covalently. {ECO:0000250};
Function: The pyruvate dehydrogenase complex catalyzes the overall conversion of pyruvate to acetyl-CoA and CO(2), and thereby links the glycolytic pathway to the tricarboxylic cycle. {ECO:0000250}.
Similarity: Belongs to the 2-oxoacid dehydrogenase family. {ECO:0000305}.
Similarity: Contains 2 lipoyl-binding domains. {ECO:0000255 PROSITE-ProRule:PRU01066, ECO:0000305}.
Subcellular Location: Mitochondrion matrix.
Subunit: Part of the multimeric pyruvate dehydrogenase complex that contains multiple copies of pyruvate dehydrogenase (E1), dihydrolipoamide acetyltransferase (DLAT, E2) and lipoamide dehydrogenase (DLD, E3). These subunits are bound to an inner core composed of about 48 DLAT and 12 PDHX molecules. Interacts with PDK2 and PDK3 (By similarity). {ECO:0000250}.
KEGG pathways: Carbon metabolism; Citrate cycle (TCA cycle); Glycolysis / Gluconeogenesis
GO function: dihydrolipoyllysine-residue acetyltransferase activity (TAS)
GO process: acetyl-CoA biosynthetic process from pyruvate (IC); glucose metabolic process (IEA); tricarboxylic acid cycle (IEA)
GO component: mitochondrial pyruvate dehydrogenase complex (TAS); mitochondrion (IDA); pyruvate dehydrogenase complex (TAS)
Domains: 2-oxo acid dehydrogenase, lipoyl-binding site; 2-oxoacid dehydrogenase acyltransferase, catalytic domain; Biotin/lipoyl attachment; Chloramphenicol acetyltransferase-like domain; Dihydrolipoyllysine-residue acetyltransferase component of pyruvate dehydrogenase complex; E3-binding domain; Single hybrid motif